conserved hypothetical protein (PA3119); also called yafE

Organism: Pseudomonas aeruginosa PAO1
Location: Unknown
General function: metabolic process
Specific function: methyltransferase activity